Enzyme: Transferred to 1.97.1.10
EC 3.8.1.4
Class: Hydrolases > Acting on halide bonds > In carbon-halide compounds

Comment:
  Transferred entry: thyroxine deiodinase. Now EC 1.97.1.10, thyroxine 5'-deiodinase

History:
  EC 3.8.1.4 created 1984, deleted 2003
